Complex: Galectin-2 complex
Organism: Mus musculus
Complex Portal accession: CPX-96
Also called: Beta-galactoside-binding lectin L-14-II; S-Lac lectin 2
Assembly: Homodimer

Sugar-binding protein complex specific for lactose and lactose related saccharides. Plays role in cell-cell and cell-matrix interactions based on sugar recognition. Induces apoptosis of mucosal T cells thus ameliorating intestinal inflammation.

Gene Ontology: galectin complex (GO:1990724); lactose binding (GO:0030395); T cell homeostasis (GO:0043029); positive regulation of inflammatory response (GO:0050729); cell-cell adhesion (GO:0098609)

Components:
Lgals2 (Galectin-2, UniProt Q9CQW5), 2 copies

Evidence: biological system reconstruction evidence based on orthology evidence used in manual assertion (ECO:0005544)
References: PMID 25097826